Reaction: keto-D-fructose = D-allulose
Mass and charge balanced.

The same reaction in each source database:
- MetaCyc: keto-D-psicose <=> keto-D-fructose
- Rhea: D-allulose = keto-D-fructose

Names: D-fructose 3-epimerase; D-psicose 3-epimerase; D-tagatose 3-epimerase
EC numbers: 5.1.3.30 (D-psicose 3-epimerase); 5.1.3.31 (D-tagatose 3-epimerase)
Source identifiers: MetaCyc RXN-14365, Rhea 42360
MetaNetX MNXR198087
